PIDDsome complex

Organism: Homo sapiens

Subunits
Caspase-2 (CASP2, UniProt P42575), EC 3.4.22.55. Involved in the activation cascade of caspases responsible for apoptosis execution. Might function by either activating some proteins required for cell death or inactivating proteins necessary for cell survival.
Death domain-containing protein CRADD (CRADD, UniProt P78560). Apoptotic adaptor molecule specific for caspase-2 and FASL/TNF receptor-interacting protein RIP. In the presence of RIP and TRADD, CRADD recruits caspase-2 to the TNFR-1 signalling complex.
p53-induced death domain-containing protein 1 (PIDD1, UniProt Q9HB75). Promotes apoptosis downstream of the tumor suppressor as component of the DNA damage/stress response pathway that connects p53/TP53 to apoptosis. Associates with NEMO/IKBKG and RIP1 and enhances sumoylation and ubiquitination of NEMO/IKBKG which is important for activation of the transcription factor NF-kappa-B. Associates with CASP2/caspase-2 and CRADD/RAIDD, and induces activation of CASP2 which an important regulator in apoptotic pathways.